Hypothetic regulation of gene expression by HNF-4A by spherical cell shape in FLC-4 cells
Spherical cell shape of FLC-4 cell, a human hepatoma cell, enhances hepatocyte-specific function and suppresses tumor phenotype through the integration of mRNA–microRNA interaction. Thomas Laurent, et al. Biol Open. 2012 Oct 15;1(10):958-964. PMC3507180, F2

Focusing on mRNA microarray data, ingenuity pathway analysis (IPA) was used to identify the HNF-4α signaling network in spherical FLC-4. Gray arrows and gray lines indicate regulation of gene expression and protein interactions respectively. Gray and white colors depict upregulation and downregulation of gene expression, respectively. Circles delimitate molecular functions of genes that were classified manually. The gene expression of SREBF1 and HNF4A were measured by real-time RT-PCR.

Possible Homo sapiens genes, matched automatically to the figure's text: ADH6, ALDH2, TNFAIP6, ABCC2, FAS, VEGFC, NR2F2, HNF4A, PPARA, MYC, NCOR2
